MK-12 (cpd25796) in ModelSEED biochemistry

formula C71H104O2, charge 0, mass 988.0; SMILES CC(C)=CCC/C(C)=C/CC/C(C)=C/CC/C(C)=C/CC/C(C)=C/CC/C(C)=C/CC/C(C)=C/CC/C(C)=C/CC/C(C)=C/CC/C(C)=C/CC/C(C)=C/CC/C(C)=C/CC1=C(C)C(=O)c2ccccc2C1=O; InChIKey JRQRCGAQNZQEJS-WPPIEQSHSA-N

Synonyms: MK12; menaquinone-12

MetaCyc CPD-9722

Formed in:
- Acceptor + MKH2-12 <=> MK-12 + Donor-H2 (rxn21447)
Consumed in:
- NADPH + H+ + MK-12 <=> NADP + MKH2-12 (rxn36820, EC 1.6.5.2)
- NADH + H+ + MK-12 <=> NAD + MKH2-12 (rxn36821, EC 1.6.5.2)